Bisphenol degradation in an organism that the file does not name
Subsystem of Published model mus_musculus, a genome-scale metabolic model of an organism that the file does not name. It holds 3 reactions.
The model file names no subsystems; reactions are grouped by the subsystem or pathway that their identifiers have in BiGG, VMH, KEGG or MetaCyc, so a group may be only a fragment of its pathway.

1. rxn04694
   1,2-Bis(4-hydroxyphenyl)-2-propanol → H2O + 4,4'-Dihydroxy-alpha-methylstilbene  (cytosol)

2. rxn04700
   1-(4'-Hydroxyphenyl)ethanol → NADH + H+ + 4'-Hydroxyacetophenone  (cytosol)

3. aryl-ester hydrolase
   H2O + 4-Hydroxyphenyl acetate → Acetate + p-Benzenediol  (cytosol)